Organism: Escherichia coli K-12
EC: 2.7.1.73

Function:
Involved in phosphotransferase activity, alcohol group as acceptor. ATP + inosine = ADP + IMP.

Reactions catalysed:
Inosine + Adenosine triphosphate => Adenosine diphosphate + Hydrogen Ion + Inosinic acid
Guanosine + Adenosine triphosphate => Adenosine diphosphate + Hydrogen Ion + Guanosine monophosphate

Enzyme or complex: inosine-guanosine kinase (Inosine-guanosine kinase, gsk, UniProt P0AEW6)